A compound

Properties
- Formula: C20H30O2
- Exact mass: 302.2246
- Mol weight: 302.45

This compound is 1,2,3,4,4a,9,10,10a-Octahydro-6-hydroxy-7-isopropyl-1,4a-dimethyl-1-phenanthrenemethanol.
KEGG compound C15008

Cross-references
- PubChem: 17396005
- ChEBI: 79531
- NIKKAJI: J2.791.525F
